Lysophosphatidic acid receptor 1 (LPAR1, UniProt Q92633)

Organism: Homo sapiens

Function
Receptor for lysophosphatidic acid (LPA), a mediator of diverse cellular activities. Seems to be coupled to the G(i)/G(o), G(12)/G(13), and G(q) families of heteromeric G proteins. Stimulates phospholipase C (PLC) activity in a manner that is dependent on RALA activation

Reactions it takes part in
[Lysophosphatidic acid receptor 1:Gα:Guanosine diphosphate:Gβγ] => [Guanosine triphosphate:Gα] + [Lysophosphatidic acid:Lysophosphatidic acid receptor 1] + Gβγ

Regulation
Lysophosphatidic acid activates (+) [Lysophosphatidic acid receptor 1:Gα:Guanosine diphosphate:Gβγ]